MNXR203044: reaction in the MetaNetX namespace

Reaction: citrate (MNXM1107752) [side 1] + (R)-lactate (MNXM1371362) [side 2] = citrate (MNXM1107752) [side 2] + (R)-lactate (MNXM1371362) [side 1]
Mass and charge balanced. Transport between compartments.
Compounds:
- citrate (MNXM1107752; chebi:16947), C6H5O7, charge -3, SMILES O=C([O-])CC(O)(CC(=O)[O-])C(=O)[O-]
- (R)-lactate (MNXM1371362; chebi:16004), C3H5O3, charge -1, SMILES C[C@@H](O)C(=O)[O-]

The same reaction in each source database:
- Rhea 79491: (R)-lactate(in) + citrate(out) = (R)-lactate(out) + citrate(in)
